MNXR106047: Resistance-Nodulation-Cell Division (RND)

Reaction: hydrogencarbonate [side 1] + taurolithocholate 3-sulfate [side 2] + glutathione [side 1] = hydrogencarbonate [side 2] + taurolithocholate 3-sulfate [side 1] + glutathione [side 2]
Mass and charge balanced. Transport between compartments.
Compounds:
- hydrogencarbonate (MNXM1094693; chebi:17544), CHO3, charge -1, SMILES [H]OC(=O)[O-]
- taurolithocholate 3-sulfate (MNXM1950; chebi:58301), C26H43NO8S2, charge -2, SMILES C[C@H](CCC(=O)NCCS(=O)(=O)[O-])[C@H]1CC[C@H]2[C@@H]3CC[C@@H]4C[C@H](OS(=O)(=O)[O-])CC[C@]4(C)[C@H]3CC[C@]12C
- glutathione (MNXM490899; chebi:57925), C10H16N3O6S, charge -1, SMILES [NH3+][C@@H](CCC(=O)N[C@@H](CS)C(=O)NCC(=O)[O-])C(=O)[O-]
EC numbers: 2.A.60.1.14

The same reaction in each source database:
- BiGG r2150 (Resistance-Nodulation-Cell Division (RND)): Reduced glutathione [extracellular] + Bicarbonate [extracellular] + 2-[(4R)-4-[(1S,2S,5R,7R,10R,11S,14R,15R)-2,15-dimethyl-5-(sulfonatooxy)tetracyclo[8.7.0.0^{2,7}.0^{11,15}]heptadecan-14-yl]pentanamido]ethane-1-sulfonate [cytosol] = Reduced glutathione [cytosol] + Bicarbonate [cytosol] + 2-[(4R)-4-[(1S,2S,5R,7R,10R,11S,14R,15R)-2,15-dimethyl-5-(sulfonatooxy)tetracyclo[8.7.0.0^{2,7}.0^{11,15}]heptadecan-14-yl]pentanamido]ethane-1-sulfonate [extracellular]
- VMH r2150: Bicarbonate [cytosol] + Reduced glutathione [cytosol] + 2-[(4R)-4-[(1S,2S,5R,7R,10R,11S,14R,15R)-2,15-dimethyl-5-(sulfonatooxy)tetracyclo[8.7.0.0^{2,7}.0^{11,15}]heptadecan-14-yl]penta...  [extracellular] => Bicarbonate [extracellular] + Reduced glutathione [extracellular] + 2-[(4R)-4-[(1S,2S,5R,7R,10R,11S,14R,15R)-2,15-dimethyl-5-(sulfonatooxy)tetracyclo[8.7.0.0^{2,7}.0^{11,15}]heptadecan-14-yl]penta...  [cytosol]
